# 1-deoxy-11-oxopentalenate,NADH:oxygen oxidoreductase (neopentalenolactone-D forming)
KEGG reaction R10155

Equation
1-Deoxy-11-oxopentalenate + NADPH + H+ + Oxygen <=> Neopentalenolactone D + NADP+ + H2O

Compounds
- H2O (C00001, H2O)
- NADPH (C00005, C21H30N7O17P3)
- NADP+ (C00006, C21H29N7O17P3)
- Oxygen (C00007, O2)
- H+ (C00080, H)
- 1-Deoxy-11-oxopentalenate (C20400, C15H20O3)
- Neopentalenolactone D (C20402, C15H20O4)

Substrate-product pairs
- NADPH / NADP+ (RC00001)
- 1-Deoxy-11-oxopentalenate / Neopentalenolactone D (RC03066)

Pathways
- Biosynthesis of various antibiotics (map00998)
- Biosynthesis of secondary metabolites (map01110)

Enzymes
- neopentalenolactone D synthase (EC 1.14.13.171)

Orthologs
- pentalenolactone D synthase (pntE, penE, K18091)

Cross-references
- RHEA: 34642
